1-(9Z-octadecenoyl)-sn-glycero-3-phosphoethanolamine + (5Z,8Z,11Z,14Z)-eicosatetraenoyl-CoA = 1-(9Z)-octadecenoyl-2-(5Z,8Z,11Z,14Z)-eicosatetraenoyl-sn-glycero-3-phosphoethanolamine + CoA
Rhea reaction RHEA:37495

Left side:
- 1-(9Z-octadecenoyl)-sn-glycero-3-phosphoethanolamine [1-oleoyl-sn-glycero-3-phosphoethanolamine zwitterion]: CHEBI:74971; formula C23H46NO7P, charge 0; SMILES CCCCCCCC/C=C\CCCCCCCC(=O)OC[C@@H](O)COP(=O)([O-])OCC[NH3+]
- (5Z,8Z,11Z,14Z)-eicosatetraenoyl-CoA [arachidonoyl-CoA(4−)]: CHEBI:57368; formula C41H62N7O17P3S, charge -4; SMILES CCCCC/C=C\C/C=C\C/C=C\C/C=C\CCCC(=O)SCCNC(=O)CCNC(=O)[C@H](O)C(C)(C)COP(=O)([O-])OP(=O)([O-])OC[C@H]1O[C@@H](n2cnc3c(N)ncnc32)[C@H](O)[C@@H]1OP(=O)([O-])[O-]
Right side:
- 1-(9Z)-octadecenoyl-2-(5Z,8Z,11Z,14Z)-eicosatetraenoyl-sn-glycero-3-phosphoethanolamine [1-oleoyl-2-arachidonoyl-sn-glycerol-3-phosphoethanolamine zwitterion]: CHEBI:74975; formula C43H76NO8P, charge 0; SMILES CCCCC/C=C\C/C=C\C/C=C\C/C=C\CCCC(=O)O[C@H](COC(=O)CCCCCCC/C=C\CCCCCCCC)COP(=O)([O-])OCC[NH3+]
- CoA [coenzyme A(4−)]: CHEBI:57287; formula C21H32N7O16P3S, charge -4; SMILES CC(C)(COP(=O)([O-])OP(=O)([O-])OC[C@H]1O[C@@H](n2cnc3c(N)ncnc32)[C@H](O)[C@@H]1OP(=O)([O-])[O-])[C@@H](O)C(=O)NCCC(=O)NCCS
Reaction SMILES (left to right): CCCCCCCC/C=C\CCCCCCCC(=O)OC[C@@H](O)COP(=O)([O-])OCC[NH3+].CCCCC/C=C\C/C=C\C/C=C\C/C=C\CCCC(=O)SCCNC(=O)CCNC(=O)[C@H](O)C(C)(C)COP(=O)([O-])OP(=O)([O-])OC[C@H]1O[C@@H](N2C=NC3=C2N=CN=C3N)[C@H](O)[C@@H]1OP(=O)([O-])[O-]>>CCCCC/C=C\C/C=C\C/C=C\C/C=C\CCCC(=O)O[C@H](COC(=O)CCCCCCC/C=C\CCCCCCCC)COP(=O)([O-])OCC[NH3+].CC(C)(COP(=O)([O-])OP(=O)([O-])OC[C@H]1O[C@@H](N2C=NC3=C2N=CN=C3N)[C@H](O)[C@@H]1OP(=O)([O-])[O-])[C@@H](O)C(=O)NCCC(=O)NCCS
Status: approved, chemically balanced.
Gene Ontology function: GO:0106262 1-acylglycerophosphoethanolamine O-acyltransferase activity
Specific form of: a 1-acyl-sn-glycero-3-phosphoethanolamine + an acyl-CoA = a 1,2-diacyl-sn-glycero-3-phosphoethanolamine + CoA (RHEA:32995)

Enzymes curated in Swiss-Prot (4 proteins, 4 organisms):
- Mus musculus (Mouse): Lpcat3, Lysophospholipid acyltransferase 5 (Q91V01; physiological direction left-to-right; experimental; PMID:18287005)
- Bos taurus (Bovine): LPCAT3, Lysophospholipid acyltransferase 5 (Q3SZL3; physiological direction left-to-right; by similarity)
- Homo sapiens (Human): LPCAT3, Lysophospholipid acyltransferase 5 (Q6P1A2; physiological direction left-to-right; by similarity)
- Rattus norvegicus (Rat): Lpcat3, Lysophospholipid acyltransferase 5 (Q5FVN0; physiological direction left-to-right; by similarity)

Literature: PMID:18287005
